Capsaicin (part 1 of 3)
Homo sapiens, Comparative Toxicogenomics Database, MeSH D002211

Capsaicin results in increased expression of mRNA:
- ABL1, APAF1, ATM, BAD, BAG3, BAK1, BCL10, BCL2, BCL2L1, BCLAF1, BID, BIRC2, BNIP2, CASP8, CASP9, CDKN1A, CFLAR, CHEK2, E2F1, FAS, GADD45A, MAP2K1, MCL1, MDM2, MYC, RIPK2, TNFRSF10A, TNFRSF10B, TNFRSF25, TP53, TRAF3, TRAF4 (PMID 19502594)
- BNIP3, BNIP3L, DAP, DEPP1, FBXL2, FLCN, MAPK15, MAPT, NUPR1, OPTN, PINK1, PTPN22, RAB39B, RRAGC, RRAGD, SESN1, SESN3, SREBF1, TP53INP2, TRIB3, TRIML1, ULK1, ZC3H12A (PMID 36044967)
- ANGPT1, ANGPT2, COL18A1, GZMA, IGF1, IGF1R, MMP1, MMP9, NME2, PLAU, PLAUR, S100A4, TEK, TIMP1, TIMP3, TNFRSF1A (PMID 21310942)
- ACOX1, CDKN2A, DDIT3, MSMO1, NPC1 (PMID 18533110)
- FDFT1, NEK2, NQO1 (PMID 33512557)
- CALCA, CALCB (PMID 18584893)
- CXCL8, IL6 (PMID 16173059)
- GFAP, MAP2 (PMID 18405923)
- HIF1A, VEGFA (PMID 12242509)
- PGM1, TPI1 (PMID 19891501)
- ABCB1 (PMID 16674925)
- BAX (PMID 17292493)
- CPT1A (PMID 21745629)
- GDF15 (PMID 20110283)
- HMOX1 (PMID 17979524)
- HRAS (PMID 9461043)
- TNF (PMID 21474332)
- TNFSF10 (PMID 22200406)

Capsaicin results in increased expression of protein:
- ALB, CASP3, COX5A, GAPDH, GLUD1, HSP90B1, LGALS1, PRDX6, RPS6KA3, SUMO4 (PMID 18991268)
- NOS1, NOS2, NOS3, TNFRSF10A (PMID 19846903)
- BAX, CDKN1A, TP53 (PMID 16540674)
- ATF4, DDIT3 (PMID 18533110)
- ATG5, PARP1 (PMID 22226932)
- ERN1, HSPA5 (PMID 19139269)
- PGM1, TPI1 (PMID 19891501)
- ABCB1 (PMID 16674925)
- AR (PMID 19059400)
- CALCA (PMID 16996168)
- CDH1 (PMID 36044967)
- CDKN1B (PMID 19855437)
- FAS (PMID 19502594)
- HMOX1 (PMID 17979524)
- IGF1 (PMID 21310942)
- IL6 (PMID 17306835)
- LTF (PMID 9537786)
- MMP1 (PMID 17508023)
- PRKCA (PMID 21474332)
- PRKCD (PMID 22171160)
- TNFRSF10B (PMID 19939880)
- TNFSF10 (PMID 22200406)
- VCAM1 (PMID 9973426)

Capsaicin results in decreased expression of mRNA:
- ACSL3, APOC1, FABP4, FABP5, FOXA1, IL12B, PCTP, SCP2, TGFB1, TM7SF2 (PMID 18533110)
- BIRC8, BNIP3, BNIP3L, FOS, JUN (PMID 19502594)
- PPARA, PPARD, PPARG, RXRA, RXRB (PMID 18769453)
- ARRDC4, MYL4, TNC, TXNIP (PMID 33512557)
- TAC1, TRPV1 (PMID 14987252)
- SERPINE1 (PMID 21310942)

Capsaicin results in decreased expression of protein:
- BCL2L1, BIRC5, CCND1, VEGFA (PMID 17505005)
- CASP8, MDM2 (PMID 19846903)
- CCNA2, CCNB1 (PMID 19939880)
- CDH2, VIM (PMID 36044967)
- CDKN1A, CDKN1B (PMID 22226932)
- EGFR, ERBB2 (PMID 19855437)
- TAC1, TRPV1 (PMID 14987252)
- BCL2 (PMID 11275362)
- CDK2 (PMID 20646592)
- CXCL8 (PMID 12034025)
- NQO1 (PMID 17979524)

Capsaicin results in increased phosphorylation of protein:
- EGFR, MAPK8, MAPK9 (PMID 20619260)
- CSNK2A1, CSNK2B (PMID 20510015)
- EIF2S1, MTOR (PMID 19139269)
- MAPK1, MAPK3 (PMID 19059400)
- PRKAA1, PRKAA2 (PMID 36044967)
- AKT1 (PMID 17979524)
- ATM (PMID 19502594)
- EIF2A (PMID 18533110)
- GDF15 (PMID 20110283)
- NFKBIA (PMID 22171160)
- PLA2G4A (PMID 19959817)
- PRKDC (PMID 22226932)
- TP53 (PMID 14871840)

Capsaicin results in increased activity of protein:
- ATM, CASP8, CASP9 (PMID 19502594)
- MAPK1, MAPK3 (PMID 17828457)
- TRPA1, TRPM8 (PMID 29054683)
- CASP3 (PMID 11275362)
- CASP4 (PMID 20371669)
- CASP7 (PMID 19139269)
- MAPK8 (PMID 12478662)
- MAPK9 (PMID 9580328)
- PPARG (PMID 15383218)
- TNFSF10 (PMID 22200406)
- TRPV1 (PMID 11606325)

Capsaicin results in increased secretion of protein:
- CALCA, CALCB (PMID 17434803)
- CXCL8, IL6 (PMID 20619260)
- MUC5AC (PMID 22566028)
- MUC5B (PMID 21981454)
- TAC1 (PMID 9973426)
- TNF (PMID 21474332)
- VEGFA (PMID 12242509)

Capsaicin results in decreased activity of protein:
- CYP1A2, CYP2C19, CYP2C9, CYP2D6 (PMID 22375877)
- MAPK1, MAPK3 (PMID 12478662)
- CYP3A4 (PMID 20388821)
- HTR3A (PMID 26456648)

Capsaicin affects the localization of protein:
- AIFM1, ATF4, DDIT3 (PMID 20925121)
- BAX (PMID 19331147)
- MAP1LC3A (PMID 36044967)
- STAT3 (PMID 17505005)

Capsaicin affects the expression of mRNA:
- ERBB2, NFKB1 (PMID 19502594)
- NOX4, SIRT1 (PMID 34939720)
- CXCL8 (PMID 17760719)
- FAS (PMID 21310942)

Capsaicin results in increased localization of protein:
- H2AX (PMID 22226932)
- HSPA5 (PMID 19331147)
- NFE2L2 (PMID 17979524)
- NFKBIA (PMID 16540674)
- SP1 (PMID 22200406)

Capsaicin affects the expression of protein:
- BAX, BCL2, NOX4, SIRT1 (PMID 34939720)

Capsaicin results in increased cleavage of protein:
- BID (PMID 19502594)
- CASP3 (PMID 19002586)
- CASP9 (PMID 21647434)
- PARP1 (PMID 17505005)

Capsaicin results in increased expression of:
- DDIT3, HSPA5 (PMID 21859781)
- BAX (PMID 19002586)

Capsaicin results in decreased expression of:
- BCL2, BIRC5 (PMID 19002586)
- DFFA (PMID 16188123)

Capsaicin results in decreased phosphorylation of protein:
- MTOR, RPS6KB1 (PMID 22226932)

Capsaicin results in decreased degradation of protein:
- NFKBIA (PMID 12214859)
- TP53 (PMID 17292493)

Capsaicin affects the activity of protein:
- CASP3 (PMID 25603234)

Capsaicin affects the cleavage of protein:
- CASP3 (PMID 34939720)

Capsaicin results in decreased expression of protein alternative form:
- CFLAR (PMID 19939880)

Capsaicin analog results in increased expression of mRNA:
- DDIT3 (PMID 21343315)

Capsaicin results in decreased secretion of protein:
- IL1B (PMID 18769453)

Capsaicin results in increased ADP-ribosylation of protein modified form:
- PARP1 (PMID 22226932)

Capsaicin results in decreased localization of protein:
- RELA (PMID 12214859)

Capsaicin results in increased phosphorylation of mRNA:
- RPS6KB1 (PMID 36044967)

Capsaicin results in increased susceptibility to protein:
- TNFSF10 (PMID 19939880)

Capsaicin results in increased degradation of protein:
- TP53 (PMID 19699254)

Capsaicin analog results in increased activity of protein:
- TRPV1 (PMID 21343315)

Capsaicin binds to protein:
- TRPV1 (PMID 11606325)

Capsaicin results in increased activity of:
- TRPV1 (PMID 12886029)

Capsaicin results in decreased activity of:
- VEGFA (PMID 14744780)

Interactions in context:
- Capsaicin affects the reaction [ABCB1 protein results in increased export of Digoxin] (PMID 16674925)
- 2-(4-morpholinyl)-8-phenyl-4H-1-benzopyran-4-one inhibits the reaction [Capsaicin results in increased phosphorylation of AKT1 protein] (PMID 19059400, 19139269, 21474332)
- Capsaicin inhibits the reaction [EGF results in increased phosphorylation of AKT1 protein] (PMID 21462327)
- capsazepine inhibits the reaction [Capsaicin results in increased phosphorylation of AKT1 protein] (PMID 19059400)
- Wortmannin inhibits the reaction [Capsaicin results in increased phosphorylation of AKT1 protein] (PMID 19139269)
- 2-(2-amino-3-methoxyphenyl)-4H-1-benzopyran-4-one inhibits the reaction [Capsaicin results in increased expression of AR protein] (PMID 19059400)
- 2-(4-morpholinyl)-8-phenyl-4H-1-benzopyran-4-one inhibits the reaction [Capsaicin results in increased expression of AR protein] (PMID 19059400)
- Capsaicin inhibits the reaction [Dihydrotestosterone results in increased expression of AR mRNA] (PMID 16540674)
- Capsaicin inhibits the reaction [Dihydrotestosterone results in increased expression of AR protein] (PMID 16540674)
- capsazepine inhibits the reaction [Capsaicin results in increased expression of AR protein] (PMID 19059400)
- iodoresiniferatoxin inhibits the reaction [Capsaicin results in increased expression of AR protein] (PMID 19059400)
- N-(3-methoxyphenyl)-4-chlorocinnamanilide inhibits the reaction [Capsaicin results in increased expression of AR protein] (PMID 19059400)
- ATF3 mutant form inhibits the reaction [Capsaicin results in increased expression of GDF15 mRNA] (PMID 20110283)
- Capsaicin promotes the reaction [CEBPB protein binds to ATF3 protein binds to GSK3B protein] (PMID 20110283)
- Cycloheximide inhibits the reaction [Capsaicin results in increased expression of ATF4 protein] (PMID 18533110)
- ATG5 mutant form inhibits the reaction [Capsaicin results in increased phosphorylation of and results in increased activity of ATM protein] (PMID 22226932)
- ATG5 mutant form inhibits the reaction [Capsaicin results in increased phosphorylation of PRKDC protein] (PMID 22226932)
- 3-aminobenzamide inhibits the reaction [Capsaicin results in increased phosphorylation of and results in increased activity of ATM protein] (PMID 22226932)
- Capsaicin results in increased phosphorylation of and results in increased activity of ATM protein (PMID 22226932)
- TP53 protein promotes the reaction [Capsaicin results in increased expression of BAX protein] (PMID 17292493)
- TRPV6 protein promotes the reaction [Capsaicin results in increased expression of BAX protein] (PMID 17292493)
- BCL2 protein results in decreased susceptibility to Capsaicin (PMID 9580328)
- BDKRB2 affects the reaction [Capsaicin results in increased activity of TRPV1 protein] (PMID 15363968)
- BDKRB2 affects the reaction [KNG1 protein promotes the reaction [Capsaicin results in increased activity of TRPV1 protein]] (PMID 15363968)
- Capsaicin promotes the reaction [TNFSF10 results in increased cleavage of BID protein] (PMID 22200406)
- benzyloxycarbonylleucyl-leucyl-leucine aldehyde inhibits the reaction [Capsaicin results in decreased expression of BIRC5 protein] (PMID 19939880)
- BIRC5 results in decreased activity of [Capsaicin co-treated with TNFSF10 protein] (PMID 19939880)
- CALCA protein alternative form inhibits the reaction [Capsaicin inhibits the reaction [lipopolysaccharide, E coli O55-B5 results in increased expression of TNF protein]] (PMID 19878665)
- capsazepine inhibits the reaction [Capsaicin results in increased expression of CALCA mRNA] (PMID 18584893)
- CALCB protein alternative form results in decreased activity of Capsaicin (PMID 9932722)
- capsazepine inhibits the reaction [Capsaicin results in increased expression of CALCB mRNA] (PMID 18584893)
- [Capsaicin co-treated with TNFSF10 protein] results in increased cleavage of CASP2 protein (PMID 19939880)
- Capsaicin promotes the reaction [Resveratrol results in increased activity of CASP3 protein] (PMID 19846903)
- Capsaicin promotes the reaction [TNFSF10 protein results in increased cleavage of CASP3 protein] (PMID 19939880)
- Capsaicin promotes the reaction [TNFSF10 results in increased activity of CASP3 protein] (PMID 22200406)
- Capsaicin promotes the reaction [TRPV1 protein results in increased activity of CASP3 protein] (PMID 17442041)
- Capsaicin results in increased cleavage of and results in increased activity of CASP3 protein (PMID 17442041)
- capsazepine inhibits the reaction [Capsaicin results in increased cleavage of and results in increased activity of CASP3 protein] (PMID 17442041)
- CAT protein inhibits the reaction [Capsaicin results in increased cleavage of CASP3 protein] (PMID 21647434)
- EUK-134 inhibits the reaction [Capsaicin results in increased cleavage of CASP3 protein] (PMID 21647434)
- [ND1 gene mutant form results in increased susceptibility to Capsaicin] which results in increased activity of CASP3 protein (PMID 29991444)
- Resveratrol promotes the reaction [Capsaicin results in increased activity of CASP3 protein] (PMID 19846903)
- Capsaicin results in increased cleavage of and results in increased activity of CASP4 protein (PMID 19139269, 19699254)
- [Capsaicin co-treated with TNFSF10 protein] results in increased cleavage of CASP6 protein (PMID 19939880)
- [Capsaicin co-treated with TNFSF10 protein] results in increased cleavage of CASP7 protein (PMID 19939880)
- [Capsaicin co-treated with TNFSF10 protein] results in increased cleavage of CASP8 protein (PMID 19939880)
- Capsaicin promotes the reaction [Resveratrol results in decreased expression of CASP8 protein] (PMID 19846903)
- Capsaicin promotes the reaction [TNFSF10 results in increased activity of CASP8 protein] (PMID 22200406)
- Resveratrol promotes the reaction [Capsaicin results in decreased expression of CASP8 protein] (PMID 19846903)
- [Capsaicin co-treated with TNFSF10 protein] results in increased cleavage of CASP9 protein (PMID 19939880)
- Capsaicin promotes the reaction [TNFSF10 results in increased activity of CASP9 protein] (PMID 22200406)
- CAT protein inhibits the reaction [Capsaicin results in increased cleavage of CASP9 protein] (PMID 21647434)
- EUK-134 inhibits the reaction [Capsaicin results in increased cleavage of CASP9 protein] (PMID 21647434)
- CAT protein inhibits the reaction [Capsaicin results in increased phosphorylation of TP53 protein] (PMID 14871840)
- Capsaicin promotes the reaction [Lipopolysaccharides results in increased secretion of CCL2 protein] (PMID 30244119)
- Capsaicin inhibits the reaction [Palmitic Acid results in increased expression of CCL3 mRNA] (PMID 21745629)
- N-(3-methoxyphenyl)-4-chlorocinnamanilide inhibits the reaction [Capsaicin inhibits the reaction [Palmitic Acid results in increased expression of CCL3 mRNA]] (PMID 21745629)
- acadesine promotes the reaction [Capsaicin results in increased expression of CDH1 protein] (PMID 36044967)
- bafilomycin A1 inhibits the reaction [Capsaicin results in increased expression of CDH1 protein] (PMID 36044967)
- dorsomorphin inhibits the reaction [Capsaicin results in increased expression of CDH1 protein] (PMID 36044967)
- acadesine promotes the reaction [Capsaicin results in decreased expression of CDH2 protein] (PMID 36044967)
- bafilomycin A1 inhibits the reaction [Capsaicin results in decreased expression of CDH2 protein] (PMID 36044967)
- dorsomorphin inhibits the reaction [Capsaicin results in decreased expression of CDH2 protein] (PMID 36044967)
- CEBPB mutant form inhibits the reaction [Capsaicin results in increased expression of GDF15 mRNA] (PMID 20110283)
- [CEBPB protein binds to GDF15 promoter] promotes the reaction [Capsaicin results in increased expression of GDF15 mRNA] (PMID 20110283)
- CEBPB protein promotes the reaction [Capsaicin results in increased expression of GDF15 mRNA] (PMID 20110283)
- Capsaicin results in decreased phosphorylation of and results in increased activity of CFL1 protein (PMID 17303079)
- [Capsaicin results in decreased phosphorylation of and results in increased activity of CFL1 protein] which results in increased import of Calcium (PMID 17303079)
- Egtazic Acid inhibits the reaction [Capsaicin results in decreased phosphorylation of and results in increased activity of CFL1 protein] (PMID 17303079)
- Capsaicin promotes the reaction [Palmitic Acid results in increased expression of CPT1A mRNA] (PMID 21745629)
- 7-oxozeanol inhibits the reaction [Capsaicin results in increased secretion of CXCL8 protein] (PMID 22171160)
- AM 251 promotes the reaction [Capsaicin results in increased secretion of CXCL8 protein] (PMID 20619260)
- Capsaicin inhibits the reaction [IL1B protein results in increased expression of CXCL8 mRNA] (PMID 12034025)
- Capsaicin inhibits the reaction [IL1B protein results in increased expression of CXCL8 protein] (PMID 12034025)
- Capsaicin inhibits the reaction [Palmitic Acid results in increased expression of CXCL8 mRNA] (PMID 21745629)
- Capsaicin inhibits the reaction [TNF protein results in increased expression of CXCL8 protein] (PMID 12034025)
- capsazepine inhibits the reaction [Capsaicin results in increased expression of CXCL8 mRNA] (PMID 16173059)
- capsazepine inhibits the reaction [Capsaicin results in increased secretion of CXCL8 protein] (PMID 20619260)
- DUSP1 mutant form promotes the reaction [Capsaicin results in increased secretion of CXCL8 protein] (PMID 22171160)
- Egtazic Acid inhibits the reaction [Capsaicin results in increased expression of CXCL8 mRNA] (PMID 16173059)
- MAPK8 mutant form inhibits the reaction [Capsaicin results in increased secretion of CXCL8 protein] (PMID 22171160)
- N-(3-methoxyphenyl)-4-chlorocinnamanilide inhibits the reaction [Capsaicin inhibits the reaction [Palmitic Acid results in increased expression of CXCL8 mRNA]] (PMID 21745629)
- NFKB1 mutant form inhibits the reaction [Capsaicin results in increased secretion of CXCL8 protein] (PMID 22171160)
- RTKI cpd affects the reaction [Capsaicin results in increased secretion of CXCL8 protein] (PMID 20619260)
- Ruthenium Red inhibits the reaction [Capsaicin results in increased expression of CXCL8 mRNA] (PMID 16173059)
- DUSP1 mutant form promotes the reaction [Capsaicin results in increased phosphorylation of and results in increased activity of MAPK8 protein] (PMID 22171160)
- DUSP1 mutant form promotes the reaction [Capsaicin results in increased secretion of IL6 protein] (PMID 22171160)
- [NFKB1 mutant form inhibits the reaction [Capsaicin results in increased expression of PRKCD protein]] which results in increased expression of DUSP1 protein (PMID 22171160)
- EDN1 protein promotes the reaction [Capsaicin results in increased activity of TRPV1 protein] (PMID 19429182)
- EDN1 protein results in decreased activity of Capsaicin (PMID 9932722)
- FR 139317 inhibits the reaction [EDN1 protein results in decreased activity of Capsaicin] (PMID 9932722)
- Capsaicin inhibits the reaction [EGF results in increased activity of MMP2 protein] (PMID 21462327)
- Capsaicin inhibits the reaction [EGF results in increased activity of MMP9 protein] (PMID 21462327)
- Capsaicin inhibits the reaction [EGF results in increased expression of MMP14] (PMID 21462327)
- Capsaicin inhibits the reaction [EGF results in increased expression of MMP2] (PMID 21462327)
- Capsaicin inhibits the reaction [EGF results in increased expression of MMP9] (PMID 21462327)
- Capsaicin inhibits the reaction [EGF results in increased localization of FOS protein] (PMID 21462327)
- Capsaicin inhibits the reaction [EGF results in increased localization of JUN protein] (PMID 21462327)
- Capsaicin inhibits the reaction [EGF results in increased phosphorylation of EGFR protein] (PMID 21462327)
- Capsaicin inhibits the reaction [EGF results in increased phosphorylation of MAPK1 protein] (PMID 21462327)
- Capsaicin inhibits the reaction [EGF results in increased phosphorylation of MAPK3 protein] (PMID 21462327)
- Capsaicin inhibits the reaction [EGF results in increased phosphorylation of MAPK8 protein] (PMID 21462327)
- Capsaicin inhibits the reaction [EGF results in increased phosphorylation of MAPK9 protein] (PMID 21462327)
- Capsaicin inhibits the reaction [EGF results in increased phosphorylation of PTK2 protein] (PMID 21462327)
- AG 1879 inhibits the reaction [Capsaicin results in increased phosphorylation of EGFR protein] (PMID 20660715)
- N-(2(R)-2-(hydroxamidocarbonylmethyl)-4-methylpentanoyl)-L-tryptophan methylamide inhibits the reaction [Capsaicin results in increased phosphorylation of EGFR protein] (PMID 20660715)
- RTKI cpd inhibits the reaction [Capsaicin results in increased phosphorylation of EGFR protein] (PMID 20619260, 20660715)
- ENOX2 results in increased susceptibility to Capsaicin (PMID 15706060)
- F2RL1 protein promotes the reaction [[Capsaicin results in increased activity of TRPV1 protein] which results in increased abundance of Calcium] (PMID 16793902)
- PRKCE protein affects the reaction [F2RL1 protein promotes the reaction [[Capsaicin results in increased activity of TRPV1 protein] which results in increased abundance of Calcium]] (PMID 16793902)
- Capsaicin promotes the reaction [Resveratrol results in increased expression of FAS protein] (PMID 19846903)
- Capsaicin inhibits the reaction [[Tetradecanoylphorbol Acetate co-treated with Ionomycin] results in increased expression of FOS protein] (PMID 9580328)
- GCH1 gene SNP affects the susceptibility to Capsaicin (PMID 19081190)
- GSK3B mutant form inhibits the reaction [Capsaicin results in increased expression of GDF15 mRNA] (PMID 20110283)
- Capsaicin inhibits the reaction [Tetradecanoylphorbol Acetate results in increased expression of GSTP1 mRNA] (PMID 15313406)
- Capsaicin inhibits the reaction [TNF protein results in increased expression of GSTP1 mRNA] (PMID 15313406)
- Capsaicin results in increased expression of and results in increased secretion of GZMA protein (PMID 21310942)
- Acetylcysteine inhibits the reaction [Capsaicin results in increased expression of HMOX1 mRNA] (PMID 17979524)
- [Capsaicin co-treated with Isoflavones] results in increased expression of IGF1 protein (PMID 19502719)
- TRPV1 affects the reaction [Capsaicin results in increased expression of IGF1 mRNA] (PMID 21310942)
- TRPV1 affects the reaction [Capsaicin results in increased expression of IGF1R mRNA] (PMID 21310942)
- Capsaicin promotes the reaction [Lipopolysaccharides results in increased secretion of IL1B protein] (PMID 30244119)
- IL1B gene SNP results in increased susceptibility to Capsaicin (PMID 22414649)
- 2-(2-amino-3-methoxyphenyl)-4H-1-benzopyran-4-one inhibits the reaction [Capsaicin results in increased expression of IL6 protein] (PMID 21474332)
- 2-(4-morpholinyl)-8-phenyl-4H-1-benzopyran-4-one inhibits the reaction [Capsaicin results in increased expression of IL6 protein] (PMID 21474332)
- 7-oxozeanol inhibits the reaction [Capsaicin results in increased secretion of IL6 protein] (PMID 22171160)
- bisindolylmaleimide inhibits the reaction [Capsaicin results in increased expression of IL6 protein] (PMID 21474332)
- Capsaicin inhibits the reaction [IL6 protein results in increased phosphorylation of and results in increased activity of STAT3 protein] (PMID 17505005)
- Capsaicin promotes the reaction [Lipopolysaccharides results in increased secretion of IL6 protein] (PMID 30244119)
- capsazepine inhibits the reaction [Capsaicin results in increased expression of IL6 mRNA] (PMID 16173059, 17306835)
- capsazepine inhibits the reaction [Capsaicin results in increased expression of IL6 protein] (PMID 17306835, 17560936)
- capsazepine inhibits the reaction [Capsaicin results in increased secretion of IL6 protein] (PMID 20619260, 21474332)
- Egtazic Acid inhibits the reaction [Capsaicin results in increased expression of IL6 mRNA] (PMID 16173059)
- MAPK8 mutant form inhibits the reaction [Capsaicin results in increased secretion of IL6 protein] (PMID 22171160)
- NFKB1 mutant form inhibits the reaction [Capsaicin results in increased secretion of IL6 protein] (PMID 22171160)
- RTKI cpd affects the reaction [Capsaicin results in increased secretion of IL6 protein] (PMID 20619260)
- Ruthenium Red inhibits the reaction [Capsaicin results in increased expression of IL6 mRNA] (PMID 16173059)
- TRPV1 protein promotes the reaction [Capsaicin results in increased expression of IL6 mRNA] (PMID 17306835)
- TRPV1 protein promotes the reaction [Capsaicin results in increased expression of IL6 protein] (PMID 17306835)
- Capsaicin results in decreased phosphorylation of and results in decreased activity of JAK1 protein (PMID 17505005)
- Capsaicin inhibits the reaction [[Tetradecanoylphorbol Acetate co-treated with Ionomycin] results in increased expression of JUN protein] (PMID 9580328)
- [Capsaicin results in increased activity of MAPK8 protein] which results in increased phosphorylation of JUN protein (PMID 17292493)
- Capsaicin inhibits the reaction [Dihydrotestosterone results in increased expression of KLK3 mRNA] (PMID 16540674)
